Gluconeogenesis in Haloarcula marismortui (strain ATCC 43049 / DSM 3752 / JCM 8966 / VKM B-1809) (Halobacterium marismortui)

Class: Carbohydrate biosynthesis

Member: Fructose-1,6-bisphosphatase class 1 1, gene fbp1 (rrnAC0772), UniProt Q5V3Z1, EC 3.1.3.11
  beta-D-fructose 1,6-bisphosphate + H2O = beta-D-fructose 6-phosphate + phosphate [RHEA:11064]
  Cofactors: Mg(2+)
  Location: Cytoplasm
  Evidence for the pathway: by sequence model
Member: Fructose-1,6-bisphosphatase class 1 2, gene fbp2 (rrnAC1138), UniProt Q5V311, EC 3.1.3.11
  beta-D-fructose 1,6-bisphosphate + H2O = beta-D-fructose 6-phosphate + phosphate [RHEA:11064]
  Cofactors: Mg(2+)
  Location: Cytoplasm
  Evidence for the pathway: by sequence model
Member: Probable glucose-6-phosphate isomerase, gene pgi (rrnAC3210), UniProt Q5UXU0, EC 5.3.1.9
  alpha-D-glucose 6-phosphate = beta-D-fructose 6-phosphate [RHEA:11816]
  Location: Cytoplasm
  Function: Catalyzes the reversible isomerization of glucose-6-phosphate to fructose-6-phosphate.
  Evidence for the pathway: by sequence model
Member: Triosephosphate isomerase, gene tpiA (rrnAC0537), UniProt Q5V4J7, EC 5.3.1.1
  D-glyceraldehyde 3-phosphate = dihydroxyacetone phosphate [RHEA:18585]
  Location: Cytoplasm
  Evidence for the pathway: by sequence model
